Tor3a (MGI:MGI:1353652)
Organism: Mus musculus
Type: Gene Ontology causal activity model

Annotated activities:
- Tor3a has protein binding; input Tor1aip1 [physical interaction: PMID 20457914]
Other statements:
- Tor3a (located in endoplasmic reticulum lumen) [sequence orthology: PMID 10208750]